A KEGG ortholog group

[Reactions catalysed]
  2-Methylbutanoyl-CoA + 5 Methylmalonyl-CoA + 7 Malonyl-CoA + 9 NADPH + 9 H+ <=> 6,8a-Seco-6,8a-deoxy-5-oxoavermectin ''2a'' aglycone + 12 CO2 + 13 CoA + 5 H2O + 9 NADP+ (R06480)
  2-Methylbutanoyl-CoA + 5 Methylmalonyl-CoA + 7 Malonyl-CoA + 9 NADPH + 9 H+ <=> 6,8a-Seco-6,8a-deoxy-5-oxoavermectin ''1a'' aglycone + 12 CO2 + 13 CoA + 6 H2O + 9 NADP+ (R06481)
  2-Methylpropanoyl-CoA + 5 Methylmalonyl-CoA + 7 Malonyl-CoA + 9 NADPH + 9 H+ <=> 6,8a-Seco-6,8a-deoxy-5-oxoavermectin ''2b'' aglycone + 12 CO2 + 13 CoA + 5 H2O + 9 NADP+ (R06482)
  2-Methylpropanoyl-CoA + 5 Methylmalonyl-CoA + 7 Malonyl-CoA + 9 NADPH + 9 H+ <=> 6,8a-Seco-6,8a-deoxy-5-oxoavermectin ''1b'' aglycone + 12 CO2 + 13 CoA + 6 H2O + 9 NADP+ (R06483)

[Pathways]
  Biosynthesis of 12-, 14- and 16-membered macrolides (map00522)
  Type I polyketide structures (map01052)
  Metabolic pathways (map01100)

[Modules]
  Avermectin biosynthesis, 2-methylbutanoyl-CoA/isobutyryl-CoA => 6,8a-Seco-6,8a-deoxy-5-oxoavermectin 1a/1b aglycone => avermectin A1a/B1a/A1b/B1b (M00777)

[Functional classification]
  KEGG Orthology (KO) > Brite Hierarchies > Protein families: metabolism > Polyketide biosynthesis proteins
  Polyketide biosynthesis proteins > Polyketide synthase (PKS) > Modular type I PKS > cis-AT PKS > Avermectin PKS

Name of this ortholog: avermectin polyketide synthase AveA2
KEGG ortholog K24567
Symbol: aveA2

[References]
  Ikeda H et al. Organization of biosynthetic gene cluster for avermectin in Streptomyces avermitilis: analysis of enzymatic domains in four polyketide synthases. J Ind Microbiol Biotechnol 27:170-6 (2001) doi:10.1038/sj.jim.7000092
  Ikeda H et al. Organization of the biosynthetic gene cluster for the polyketide anthelmintic macrolide avermectin in Streptomyces avermitilis. Proc Natl Acad Sci U S A 96:9509-14 (1999) doi:10.1073/pnas.96.17.9509
